Fatty acid biosynthesis in Oleidesulfovibrio alaskensis (strain ATCC BAA-1058 / DSM 17464 / G20) (Desulfovibrio alaskensis)

Class: Lipid metabolism

Member: Acyl carrier protein, gene acpP (Dde_2430), UniProt Q30YL9
  Location: Cytoplasm
  Function: Carrier of the growing fatty acid chain in fatty acid biosynthesis.
  Evidence for the pathway: by sequence model
Member: Beta-ketoacyl-[acyl-carrier-protein] synthase III, gene fabH (Dde_2428), UniProt Q30YM1, EC 2.3.1.180
  malonyl-[ACP] + acetyl-CoA + H(+) = 3-oxobutanoyl-[ACP] + CO2 + CoA [RHEA:12080]
  Location: Cytoplasm
  Function: Catalyzes the condensation reaction of fatty acid synthesis by the addition to an acyl acceptor of two carbons from malonyl-ACP. Catalyzes the first condensation reaction which initiates fatty acid synthesis and may therefore play a role in governing the total rate of fatty acid production. Possesses both acetoacetyl-ACP synthase and acetyl transacylase activities. Its substrate specificity determines the biosynthesis of branched-chain and/or straight-chain of fatty acids.
  Evidence for the pathway: by sequence model
